Reaction: chlorogenate (MNXM727308) + [Oxidized NADPH---hemoprotein reductase] (MNXM729103) + H2O (WATER) = [Reduced NADPH---hemoprotein reductase] (MNXM728239) + trans-5-O-(4-coumaroyl)-D-quinate (MNXM733481) + O2 (MNXM735438)
Not balanced or not checked.
Compounds:
- chlorogenate (MNXM727308; chebi:57644), C16H17O9, charge -1, SMILES O=C(/C=C/C1=CC(O)=C(O)C=C1)O[C@@H]1C[C@](O)(C(=O)[O-])C[C@@H](O)[C@H]1O
- [Oxidized NADPH---hemoprotein reductase] (MNXM729103; keggC:C03161)
- H2O (WATER; mnx:WATER), H2O, charge 0, SMILES [H]O[H]
- [Reduced NADPH---hemoprotein reductase] (MNXM728239; keggC:C03024)
- trans-5-O-(4-coumaroyl)-D-quinate (MNXM733481; chebi:57575), C16H17O8, charge -1, SMILES O=C(/C=C/C1=CC=C(O)C=C1)O[C@@H]1C[C@](O)(C(=O)[O-])C[C@@H](O)[C@H]1O
- O2 (MNXM735438; chebi:15379), O2, charge 0, SMILES O=O

The same reaction in each source database:
- KEGG: p-Coumaroyl quinic acid + [Reduced NADPH---hemoprotein reductase] + Oxygen <=> Chlorogenate + [Oxidized NADPH---hemoprotein reductase] + H2O

Names: trans-5-O-(4-coumaroyl)-D-quinate,[reduced NADPH---hemoprotein reductase]:oxygen oxidoreductase (3'-hydroxylating); 5-O-(4-coumaroyl)-D-quinate 3'-monooxygenase
EC numbers: 1.14.14.96 (5-O-(4-coumaroyl)-D-quinate 3'-monooxygenase)
Source identifiers: KEGG R04342
MetaNetX MNXR148668
